17-O-Acetylajmaline (cpd14709) in ModelSEED biochemistry

formula C22H29N2O3, charge 1, mass 369.0; SMILES CC[C@H]1[C@@H]2C[C@H]3[C@@H]4[NH+](C)c5ccccc5[C@]45C[C@@H](C2[C@H]5OC(C)=O)N3[C@@H]1O; InChIKey SRISWFJLVRCABV-HUXZXPIYSA-O

Synonyms: (17R,21alpha)-21-hydroxyajmalan-4-ium-17-yl acetate

KEGG C15985; MetaCyc CPD-8898; ChEBI 58679

Formed in:
- S-Adenosyl-L-methionine + 17-O-Acetylnorajmaline <=> S-Adenosyl-homocysteine + 17-O-Acetylajmaline (rxn43387)
Consumed in:
- H2O + 17-O-Acetylajmaline <=> Acetate + H+ + Ajmaline (rxn07344, EC 3.1.1.80)
- H2O + 17-O-Acetylajmaline <=> Acetate + H+ + ajmaline (rxn40834, EC 3.1.1.80)
- H2O + 17-O-Acetylajmaline <=> Acetate + H+ + ajmaline (rxn49454)